fructose-1-phosphate
Homo sapiens, Comparative Toxicogenomics Database, MeSH C032284

Effects on cell and tissue processes:
- [sodium arsenite affects carbohydrate metabolic process] which results in decreased abundance of fructose-1-phosphate, in Hep G2 Cells (PMID 38734222)
